3-Epiecdysone (cpd16284) in ModelSEED biochemistry

formula C27H44O6, charge 0, mass 464.0; SMILES C[C@H]([C@H](O)CCC(C)(C)O)[C@H]1CC[C@@]2(O)C3=CC(=O)[C@@H]4C[C@H](O)[C@@H](O)C[C@]4(C)[C@H]3CC[C@]12C; InChIKey UPEZCKBFRMILAV-LVRQXCCVSA-N

KEGG C16496; MetaCyc CPD-15607

Formed in:
- NADH + H+ + 3-Dehydroecdysone <=> NAD + 3-Epiecdysone (rxn11526, EC 1.1.1.-)
- NADPH + H+ + 3-Dehydroecdysone <=> NADP + 3-Epiecdysone (rxn44973)